1-deoxy-D-xylulose 5-phosphate biosynthesis in Pseudomonas fluorescens (strain SBW25)

Class: Metabolic intermediate biosynthesis

Sub-pathway: 1-deoxy-D-xylulose 5-phosphate from D-glyceraldehyde 3-phosphate and pyruvate
Step 1 of 1: 1-deoxy-D-xylulose-5-phosphate synthase, gene dxs (PFLU_5462), UniProt C3K2R1, EC 2.2.1.7
  D-glyceraldehyde 3-phosphate + pyruvate + H(+) = 1-deoxy-D-xylulose 5-phosphate + CO2 [RHEA:12605]
  Cofactors: Mg(2+), thiamine diphosphate
  Function: Catalyzes the acyloin condensation reaction between C atoms 2 and 3 of pyruvate and glyceraldehyde 3-phosphate to yield 1-deoxy-D-xylulose-5-phosphate (DXP).
  Evidence for the pathway: by sequence model
